Reserpine
Caenorhabditis elegans, Comparative Toxicogenomics Database, MeSH D012110

Reserpine results in decreased expression of mRNA:
- dat-1 (PMID 25579234)

Reserpine results in increased expression of protein:
- gst-4 (PMID 25579234)

Interactions in context:
- CAT-1 gene mutant form results in increased susceptibility to Reserpine (PMID 25579234)
- DAT-1 gene mutant form results in increased susceptibility to Reserpine (PMID 25579234)

Effects on cell and tissue processes:
- Reserpine results in decreased locomotory behavior (PMID 25579234)
- Reserpine results in increased negative regulation of defecation rhythm (PMID 25579234)
- Reserpine results in increased negative regulation of eating behavior (PMID 25579234)
- Reserpine results in increased negative regulation of oviposition (PMID 25579234, 33538833)
- Reserpine results in increased negative regulation of pharyngeal pumping (PMID 33538833)
- Reserpine results in increased positive regulation of neuron death, in Dopaminergic Neurons (PMID 25579234)
- [Reserpine affects regulation of dopamine metabolic process] which results in decreased abundance of Dopamine (PMID 25579234)
- Reserpine affects regulation of feeding behavior (PMID 33538833)
